Organism: Homo sapiens
Category: Metabolic

## Compounds and other labels in the diagram
Amino acids; Protein

Pathway: Equus caballus skin Drug Metabolism (SMP0128280)